Organism: Pseudomonas aeruginosa PAO1
Location: Unknown
General function: coenzyme biosynthetic process, heme biosynthetic process

Protein: NirH (nirH, PA0512); also called nirH